EC 3.1.1.4: phospholipase A2 (BRENDA) (part 1 of 22)
Reaction: phosphatidylcholine + H2O = 1-acylglycerophosphocholine + a carboxylate
Class: Hydrolases > Acting on ester bonds > Carboxylic-ester hydrolases
Synonyms: ACS, More, Pla, phosphatide 2-acylhydrolase, platelet-activating factor acetylhydrolase, PAF-AH, phospholipase A, phosphatidase, lecithinase A, phosphatidolipase, platelet activating factor acetyl hydrolase, TPP, 14 kDa phospholipase A2, Agkistrotoxin, amdI1, Ammodytin I2, APLA, APP-D-49, ASPLA1, ASPLA10, ASPLA11, ASPLA12, ASPLA13, ASPLA14, ASPLA15, ASPLA16, ASPLA17, ASPLA2, ASPLA3, ASPLA4, ASPLA5, ASPLA6, ASPLA7, ASPLA8, ASPLA9, ATX, Basic protein I/II, BJ-PLA2, BJUPLA2, BPI/BPII, CaI-PLA2, Caudoxin, cPm09, Enhancing factor, GIIC sPLA2, GIID sPLA2, GIIE sPLA2, GIIF sPLA2, GIII sPLA2, Group IB phospholipase A2, Group IIA phospholipase A2, Group V phospholipase A2, Group VI phospholipase A2, GVI PLA2, GX sPLA2, GXII sPLA2, GXIII sPLA2, iPLA2, MP-III 4R, Muscarinic inhibitor, Myotoxin, NAJPLA-2A, NAJPLA-2B, NAJPLA-2C, Nigexine, Non-pancreatic secretory phospholipase A2, Notechis 11'2, Notexin, NPLA, NPS-PLA2, OHV A-PLA2, OHV-APLA2, pgPLA 1a/pgPLA 2a, Phosphatidylcholine 2-acylhydrolase, Phosphatidylcholine 2-acylhydrolase GIIC, Phosphatidylcholine 2-acylhydrolase GIID, Phosphatidylcholine 2-acylhydrolase GIIE, Phosphatidylcholine 2-acylhydrolase GIIF, Phosphatidylcholine 2-acylhydrolase GIII, Phosphatidylcholine 2-acylhydrolase GX, Phosphatidylcholine 2-acylhydrolase GXII, Phosphatidylcholine 2-acylhydrolase GXIII, Phospholipase A2 inhibitor, pkP5, PLA2-10, PLA2-VI, PLA2-VII, PLA2IID, Pt-PLA1, Pt-PLA2, Secretory-type PLA, stroma-associated homolog, sPLA(2)-IID, sPLA(2)-IIE, sPLA(2)-IIF, TMV-K49, Toxin VI, Toxin VI:5, GS2, PLA1, patatin, PhlA, AtsPLA2-gamma, jerdoxin, taipoxin, notexinII-1, Bothropstoxin-I, BthTX-1, Acanmyotoxin-1, cPLA2-gamma, iPLA2-gamma, PLA2-L, PLA2-H, imperatoxin, phospholipin, textilotoxin, Group VIA-3, Group VIA Ankyrin-1, Group VIA Ankyrin-2, Group VIA PLA2, BthTX, lipoprotein-associated phospholipase A2, Lp-PLA2, LM-PLA2-I, LM-PLA2-II, ExoU, lysophospholipase, type III cytotoxin, sPLA2-IIE, sPLA2-X, sPLA-V, LmTX-I, LmTX-II, NN-XI-PLA2, NN-XIa-PLA2, NND-IV-PLA2, Ats-PLA2-alpha, IB PLA2, milleporin-1, BthTX-I, BthTX-II, PrTX-I, PrTX-III, MjTX-II, Gln49-PLA2, MiDCA1, NK-PLA2-I, NK-PLA2-II, trimorphin, NN-X-PLA2, LLPL, peroxiredoxin 6, Prdx6, Bj-V, PLA2, cPLA2, cytosolic phospholipase A2, BaTX, Lys49 phospholipase A2 homologue, mycotoxin II, DsM-bI, DsM-S1, DrK-aI, DrK-aII, DrK-bI, DrK-bII, crotoxin, Arg49 phospholipase A2 homologue, secretory phospholipase A2 type IB, sPLA2 IB, secretory phospholipase A2, human group IB PLA2, hIBPLA2, hIIAPLA2, Lys49-phospholipase A2 homologue, Lys49-PLA2, PrTX-1, human group IIA phospholipase A2, cytosolic phospholipase A2alpha, cPLA2alpha, PLA2s, sPLA2-IIA, phospholipase A2s, sPLA2-V, sPLA2IB2, sPLA2, secretory phospholipase A2-alpha, AtsPLA2-alpha, RVV-7, pancreatic phospholipase A2, OPLA2, CTX, lysosomal phospholipase A2, Lpla2, secreted phospholipase A2, secreted human phospholipase A2, SCO1048 protein, cytotoxin ExoU, exoenzyme U, ExoU-specific PLA2, myotoxin I, cytosolic PLA2, BinTx-I, BinTx-II, Asp49 PLA2, DrPLA2, hGX sPLA2, lipoprotein-associated PLA2, phospholipase A2, lipoprotein associated phospholipase A2, Ca2+-independent phospholipase A2, Cdt PLA2, Cro, crotapotin, zhaoermiatoxin, myotoxic Asp49-phospholipase A2, Asp49-PLA2, alpha-type phospholipase A2, secretory phospholipase A2 type IIA, group IVA cytosolic phospholipase A2, cytosolic phospholipase A2-alpha, cPLA2-alpha, megacin A-216, secretory PLA2s, cytoplasmic phospholipase A2, aiPLA2, AgkTx-II, basic Asp49 PLA2, Asp49 basic myotoxic PLA2, Cr-IV 1, phospholipase A2 D49, GIVA cPLA2, GVIA iPLA2, secretory phospholipase, GV sPLA2, group IIA secretory phospholipase A2, specific phospholipase A2, AdPLA, phospholipase A2alpha, PLA2alpha, group IVA phospholipase A2, GIVA phospholipase A2, phospholipase A2 neurotoxin, PLA2 neurotoxin, ammodytoxin A, SPAN, snake presynoptic phospholipase A2 neurotoxin, secreted sPLA2, cytosolic cPLA2, Ca2+-independent iPLA2, adiponutrin, TTS-2.2, neuropathy target esterase, lysosomal PLA2, GIA cobra venom PLA2, PLA2-I, secreted phospholipases A2, group IVA cPLA2, group V secreted phospholipase A2, group VIA calcium-independent phospholipase A, secreted phospholipaseA2 neurotoxin, natratoxin, immune-associated phospholipase A2, cytosolic phospholipase A2 alpha, cPLA2 alpha, sPLA(2), GIVA PLA2, calcium-independent phospholipase A2, marine snail digestive phospholipase A2, mSDPL, GIIA sPLA2, cytosolic group IVa phospholipase A2, cytosolic gIVaPLA2, group IIA PLA2, GIIA PLA2, group IVA PLA2, cytosolic calcium-dependent PLA2, Ca2+ independent PLA2, GVIA PLA2, platelet activating factor acetyl hydrolase/oxidized lipid LpPLA2, PAF acetyl hydrolase/oxidized lipid LpPLA2, GVIIA PLA2, group III PLA2, group IA PLA2, group III sPLA2, GIIIsPLA2, secretory phospholipase A2 group IIA, sPLA2(IIA), TI-Nh, thrombin inhibitor from Naja haje, PLA2 CM2, Arg49 phospholipase A2, R49 PLA2, promutoxin, Ca2+-independent PLA2, GIVA, group IV cPLA2, group VIA cPLA2, GVIA, cPLA2-zeta2, GIVF, GXIIA, GIID, GIIE, GIIF, GX, GIIA, secretory Ca2+-dependent PLA2, secreted PLA2, platlet-activating factor acetylhydrolase, type VIIA PLA2, group IB PLA2, class XIB phospholipase A2, Ca+2-independent PLA2, PLA2-V, acidic Asp49 phospholipase A2, group II snake venom phospholipase A2, svPLA2, calcium-dependent cytosolic PLA2, calcium-d-independent cytosolic PLA2, secreted group IID phospholipase A2, sPLA2-IID, Scol/Pla, neutral anticoagulant secretory phospholipase A2, PLA2-1B, PLA2-2A, PLA2-2C, group IIA secretory PLA2, sPLA2 GIB, sPLA2 GIIA, IPLA-1, group X secreted phospholipase A2, A2-IIA, sPLA2-IB, pancreatic-type PLA2, acidic phospholipase A2, RVVA-PLA2-I, RVV acidic PLA2-I, Tx-1, toxin I, 1-cysteine peroxiredoxin, 1-CysPrx, acidic Ca2+-independent phospholipase A2, myotoxic phospholipase A2, TX-I, group III Glu62-phospholipase A2, sPLA2:, group IVB phospholipase A2, cPLA2beta, cPLA2zeta, cPLA2delta, cPLA2epsilon, phospholipase A2IValpha, PLA2IValpha, PLA2III, GVIA-iPLA2, phospholipase A2 gamma, PLA2G4C, PLA2G2D, group IID secretory phospholipase A2, intercro, group VIA phospholipase A2, bvPLA2, mAoPlaA, plpA, GIVD cPLA2delta, PLA2G4D, Pla2g4a, sPLA2 type IIA, sPLA2-IIF, ppPLA2, Daboxin P, PLA2G1B, cytosolic group IVA cPLA2, BaltPLA2, ColTx-I, phospholipase A2 PA-11, MsPLA2-I, calcium-independent group VIA iPLA2, PLA2G6, Pla2g4b
MetaCyc pathways: alpha-linolenate metabolites biosynthesis; anandamide biosynthesis I; anandamide biosynthesis II; arachidonate metabolites biosynthesis; aspirin triggered resolvin D biosynthesis; aspirin triggered resolvin E biosynthesis; di-homo-gamma-linolenate metabolites biosynthesis; docosahexaenoate metabolites biosynthesis; icosapentaenoate metabolites biosynthesis; linoleate metabolites biosynthesis; maresin biosynthesis; peptido-conjugates in tissue regeneration biosynthesis; phosphatidylcholine acyl editing; phospholipases; phospholipid remodeling (phosphatidate, yeast); phospholipid remodeling (phosphatidylcholine, yeast); phospholipid remodeling (phosphatidylethanolamine, yeast); plasmalogen degradation; protectin biosynthesis; resolvin D biosynthesis
BRENDA pathways: lipid metabolism
KEGG pathways: Arachidonic acid metabolism; Biosynthesis of secondary metabolites; Ether lipid metabolism; Glycerophospholipid metabolism; Linoleic acid metabolism; alpha-Linolenic acid metabolism

Protein in Homo sapiens: studied in [Dessen 1999, Rice 1998, Han 1998, Chen 1998, Akiba 1998, Lamura 1997, Han 1997, Yang 1996, Kawauchi 1994, Minami 1993, Rehfeldt 1993, Hoffmann 1992, Franken 1992, Takayama 1991, Donne-Op den Kelder 1983, Sahu 1977, Perisic 1998, Winstead 2000, Shin 2002, Stewart 2002, Farooqui 2000, Rose 2006, Nemec 2006, Gora 2006, Hess 2007]; studied in [Davis 2007, Ho 2009, Wu 2009, Antonopoulou 2008, Fritsche 2008, Simonsen 2008, Kim 2008, Burke 2009a, De Luca 2009, Tian 2008, Tucker 2009, Hess 2008, Oslund 2008, Baskakis 2008, Souza 2008, Methot 2008, Judson 2009, Bovens 2009, Boukli 2008, Barbayianni 2009, Wang 2010, Chalbot 2009, Garcia-Garcia 2009, Dharmappa 2010, Gubern 2008]; studied in [Lee 2010, Casas 2009, Ayilavarapu 2010, Meliton 2010, Burke 2009c, Dreiseitel 2009, Korotaeva 2010, Fonseca 2009, Nevalainen 2010, Ghomashchi 2010, Schmidt 2010, Qiu 2013, Xu 2012, Althaus 2016]; PLA2G6 (O60733) [Larsson Forsell 1999]; PLA2G2A (P14555) [Edwards 2002, Pande 2006, Monti 2009, Mouchlis 2010, Madsen 2011, Aragao 2012]; expression in Escherichia coli [Qin 2004]; PLA2G4A (P47712) (isozyme sPLA2IB2; isozymes sPLA2-IIA, sPLA2-V, and sPLA2-X; PLA2G4A (P47712): cPLA2; isozyme cPLA2) [Moon 2007]; isozymes hGIIA sPLA2, hGIB sPLA2, hGX sPLA2, and hGV sPLA2 [Touaibia 2007]; secreted human phospholipase A2, i.e. sPLA2-X [Kim 2007]; PLA2G7 (Q13093) [Zhang 2006]; PLA2G4A (P47712) [Burke 2008, Batchu 2016, Arnsmann 2017, Movahedi Naini 2015]; PLA2G10 (O15496) [Giannattasio 2009]; PLA2G2D (Q9UNK4) [Fonseca-Maldonado 2012]; PLA2G15 (Q8NCC3) [Hiraoka 2013]; PLA2G4A (P47712), W0FXB0 [Duvernay 2015]; PRDX6 (P30041) [Fisher 2018]; PLA2G4D (Q86XP0) [Wang 2016]; PLA2G6 (O60733), PLA2G4A (P47712) [Mouchlis 2015]
Reaction and mechanism in Homo sapiens: phosphatidylcholine + H2O = 1-acylglycerophosphocholine + a carboxylate (mechanism) [Edwards 2002]
Natural substrates and products in Homo sapiens: phospholipids + H2O -> ? (influence on platelet aggregation) [Dessen 1999, Rice 1998, Chen 1998, Yang 1996, Franken 1992, Perisic 1998]; phospholipids + H2O -> ? (inflammatory diseases) [Dessen 1999, Chen 1998, Lamura 1997, Yang 1996, Kawauchi 1994, Minami 1993, Rehfeldt 1993, Hoffmann 1992, Franken 1992]; phospholipids + H2O -> ? (release of arachidonic acid: biosynthesis of leucotrienes, thromboxans and prostaglandins) [Dessen 1999, Larsson Forsell 1999, Rehfeldt 1993, Franken 1992, Takayama 1991]; platelet activating factor + H2O -> ? [Rice 1998]; phospholipids + H2O -> ? (eicosanoids) [Han 1998, Chen 1998, Yang 1996, Minami 1993, Rehfeldt 1993, Perisic 1998]; phospholipids + H2O -> ? (signal transduction) [Chen 1998]; phospholipids + H2O -> ? [Akiba 1998, Han 1997, Donne-Op den Kelder 1983, Sahu 1977, Ghomashchi 2010]; enzyme is responsible for Ca2+-dependent release of arachidonic acid from red blood cells [Shin 2002]; role in mediating fatty acid release from intact cells [Stewart 2002]; phosphatidylcholine + H2O -> 1-acylglycerophosphocholine + a carboxylate [Gora 2006, Xu 2012]; platelet activating factor + H2O -> ? (hGX sPLA2 hydrolyzes platelet activating factor, which is a reaction catalyzed by the platelet activating factor-acetylhydrolase, EC 3.1.1.47) [Gora 2006]; phosphatidylcholine + H2O -> 1-acylglycerophosphocholine + a carboxylate (the lipoprotein-associated phospholipase A2 is present in vulnerable plaque regions where it acts on LDL phospholipid oxidation products to generate the pro-inflammatory lysophospholipids and oxidized non-esterified fatty acids, it predominantly circulates as a constituent of LDL particles, overview) [Davis 2007]; PLA2s affect cellular activation, signal transduction, and possibly innate immunity, the specific secretory isozyme sPLA2-X neutralizes human immunodeficiency virus type 1 through degradation of the viral membrane, the catalytic function is required for antiviral activity, the target cells of infection are unaffected, sPLA2-X potently reduces gene transfer of HIV-1 Env-pseudo-typed lentivirus vectors and inhibits the replication of both CCR5- and CXCR4-tropic HIV-1 in human CD4 T cells. Virions resistant to damage by antibody and complement were sensitive to lysis by sPLA2-X, mechanism, overview [Kim 2007]; 1-hexadecyl-2-acetyl-sn-glycerol-3-phosphocholine + H2O -> 1-hexadecyl-sn-glycerol-3-phosphocholine + acetate (i.e. platelet-activating factor) [Zhang 2006]
Natural substrates and products in Homo sapiens: the lipoprotein-associated PLA2 plays a crucial role in atherosclerosis, and is proposed as a promising target for drug discovery [Zhang 2006]; peroxiredoxin 6 is a bifunctional protein with both GSH peroxidase and phospholipase A2 activities, and is responsible for the metabolism of lung surfactant phospholipids. Prdx6 has a major role in degradation of internalized dipalmitoyl phosphatidylcholine as well as in the remodeling of PC through the deacylation-reacylation pathway by lung granular pneumocytes, i.e. alveolar epithelial type II cells. Mitogen-activated protein kinase-mediated phosphorylation of peroxiredoxin 6 regulates its phospholipase A2 activity, overview [Wu 2009]; 1,2-dioleoyl-sn-glycero-3-phosphocholine + H2O -> 1-oleoylglycerophosphocholine + oleic acid [Simonsen 2008]; 1,2-dipalmitoyl-sn-glycero-3-phosphocholine + H2O -> 1-palmitoylglycerophosphocholine + palmitic acid [Simonsen 2008]; 1-oleoyl-sn-glycero-3-phosphocholine + H2O -> ? [Simonsen 2008]; 1-palmitoyl-sn-glycero-3-phosphocholine + H2O -> ? [Simonsen 2008]; cytosolic phospholipase A2 releases arachidonic acid metabolites from membrane phospholipids, reactive oxygen species are generated from arachidonic acid metabolites by ROS-producing enzymes, e.g. NADPH oxidase. Cyclooxygenase transforms arachidonic acid into prostaglandin H2, the immediate precursor of a variety of prostanoids including prostaglandin and thromboxane A, metabolism, overview [Kim 2008]; the phospholipase A2 superfamily consists of many different groups of enzymes that catalyze the hydrolysis of the sn-2 ester bond in a variety of different phospholipids, products of the hydrolysis of the sn-2 ester bond of phospholipid are a free fatty acid and lysophospholipid. GVIA iPLA2 is involved in cell proliferation, mediating cell growth, apoptosis and glucose-induced insulin secretion [Burke 2009a]; diheptanoyl phosphatidylcholine + H2O -> 1-heptanoyl-sn-glycerophosphocholine + heptanoic acid [De Luca 2009]; bile acids are likely to contribute to lung injury, causing surfactant inactivation through the increased sPLA2 activity [De Luca 2009]; cPLA2alpha interacts with the cPLA2alpha-binding protein p11 via the hydroxyl group of Ser727, binding as annexin A2 complex, mechanism of regulation of group IVA phospholipase A2 activity by Ser727 phosphorylation, surface plasmon resonance analysis, overview [Tian 2008]; cPLA2alpha is regulated by phosphorylation at Ser505 and calcium-induced translocation to membranes [Tucker 2009]
Substrates and products in Homo sapiens: 1-palmitoyl-2-arachidonoylphosphatidylcholine + H2O -> 1-palmitoyl-glycerophosphorylcholine + arachidonic acid (cPLA2 cleaves selectively arachidonoyl phospholipids) [Dessen 1999]; 1-stearoyl-2-arachidonoylphosphatidylcholine + H2O -> 1-stearoyl-glycerophosphorylcholine + arachidonic acid (cPLA2 cleaves selectively arachidonoyl containing phospholipids) [Dessen 1999]; 1-palmitoyl-2-arachidonoylphosphatidylethanolamine -> 1-palmitoyl-glycerophosphorylethanolamine + arachidonic acid [Larsson Forsell 1999]; 1-decanoyl-2-(4-nitrophenylglutaryl)glycerol 3-phosphate + H2O -> ? (HSD-PLA2) [Rice 1998]; oxidized phosphatidylcholines + H2O -> 1-acylglycerophosphocholine + oxidized fatty acids (HSD-PLA2) [Rice 1998]; platelet activating factor + H2O -> ? (PAF i.e. platelet activating factor, HSD-PLA2) [Rice 1998]; 1-hexadecanoyl-2-(1-pyrenedecanoyl)-glycero-3-phosphatidic acid + H2O -> ? (group V sPLA2) [Han 1998]; 1-hexadecanoyl-2-(1-pyrenedecanoyl)-glycero-3-phosphocholine + H2O -> 1-hexadecanoyl-glycero-3-phosphocholine + 1-pyrenedecanoate (group V sPLA2) [Han 1998]; 1-hexadecanoyl-2-(1-pyrenedecanoyl)-glycero-3-phosphoethanolamine + H2O -> 1-hexadecanoyl-glycero-3-phosphoethanolamine + 1-pyrenedecanoate (group V sPLA2) [Han 1998]; 1-hexadecanoyl-2-(1-pyrenedecanoyl)-glycero-3-phosphoglycerol + H2O -> 1-hexadecanoyl-glycero-3-phosphoglycerol + 1-pyrenedecanoate (group V sPLA2) [Han 1998]; 1-hexadecanoyl-2-(1-pyrenedecanoyl)-glycero-3-phosphoserine + H2O -> 1-hexadecanoyl-glycero-3-phosphoserine + 1-pyrenedecanoate (group V sPLA2) [Han 1998]; 1,2-dipalmitoyl-phosphatidylcholine + H2O -> 1-palmitoyl-glycerophosphorylcholine + palmitic acid [Chen 1998, Akiba 1998, Franken 1992, Sahu 1977]; 1-palmitoyl-2-arachidonoylphosphatidylcholine + H2O -> 1-palmitoyl-glycerophosphorylcholine + arachidonic acid [Chen 1998, Akiba 1998, Lamura 1997, Rehfeldt 1993]; 1-palmitoyl-2-linoleoylphosphatidylcholine + H2O -> 1-palmitoyl-glycerophosphorylcholine + linolic acid (group V sPLA2) [Chen 1998]; 1-palmitoyl-2-linoleoylphosphatidylethanolamine + H2O -> 1-palmitoyl-glycerophosphorylethanolamine + linolic acid [Chen 1998, Kawauchi 1994]; oxidized phosphatidylcholines + H2O -> 1-acylglycerophosphocholine + oxidized fatty acids [Akiba 1998]; phosphatidylcholine + H2O -> 1-acylglycerophosphocholine + fatty acid [Akiba 1998, Rehfeldt 1993, Sahu 1977]; 1-palmitoyl-2-oleoylphosphatidylcholine + H2O -> 1-palmitoyl-glycerophosphocholine + oleic acid [Lamura 1997, Minami 1993, Sahu 1977]

References:
[Dessen 1999] Dessen, A.; Tang, J.; Schmidt, H.; Stahl, M.; Clark, J.D.; Seehra, J.; Somers, W.S. Crystal structure of human cytosolic Phospholipase A2 reveals a novel topology and catalytic mechanism (1999), Cell, 97, 349-360.
[Larsson Forsell 1999] Larsson Forsell, P.K.A.; Kennedy, B.P.; Claesson, H.E. The human calcium-independent phospholipase A2 gene (1999), Eur. J. Biochem., 262, 575-585.
[Rice 1998] Rice, S.Q.J.; Southan, C.; Boyd, H.F.; Terrett, J.A.; MacPhee, C.H.; Moores, K.; Gloger, I.S.; Tew, D.G. Expression, purification and characterization of a human serine-dependent phospholipase A2 with high specificity for oxidized phospholipids and platelet activating factor (1998), Biochem. J., 330, 1309-1315.
[Han 1998] Han, S.K.; Yoon, E.T.; Cho, W. Bacterial expression and characterization of human secretory class V phospholipase A2 (1998), Biochem. J., 331, 353-357.
[Chen 1998] Chen, D.; Dennis, E.A. Expression and characterization of human group V phospholipase A2 (1998), Biochim. Biophys. Acta, 1394, 57-64.
[Akiba 1998] Akiba, S.; Dodia, C.; Chen, X.; Fisher, A.B. Characterization of acidic Ca2+-independent phospholipase A2 of bovine lung (1998), Comp. Biochem. Physiol. B, 120, 393-404.
[Lamura 1997] Lamura, E.; Hillier, K.; Kinkaid, A.; Wilton, D. Compartmentalisation and characteristics of a Ca2+-dependent phospholipase A2 in human colon mucosa (1997), Biochem. Pharmacol., 53, 1323-1332.
[Han 1997] Han, S.K.; Lee, B.I.; Cho, W. Bacterial expression and characterisation of human pancreatic phospholipase A2 (1997), Biochim. Biophys. Acta, 1346, 185-192.
[Yang 1996] Yang, H.C.; Farooqui, A.A.; Horrocks, L.A. Characterization of plasmalogen-selective phospholipase A2 from bovine brain (1996), Adv. Exp. Med. Biol., 416, 309-313.
[Kawauchi 1994] Kawauchi, Y.; Takasaki, J.; Matsuura, Y.; Masuho, Y. Preparation and characterization of human rheumatoid arthritic synovial fluid phospholipase A2 produced by recombinant baculovirus-infected cells (1994), J. Biochem., 116, 82-87.
[Minami 1993] Minami, T.; Tojo, H.; Shinomura, Y.; Matsuzawa, Y.; Okamoto, M. Purification and characterization of a phospholipase A2 from human ileal mucosa (1993), Biochim. Biophys. Acta, 1170, 125-130.
[Rehfeldt 1993] Rehfeldt, W.; Resch, K.; Goppelt-Struebe, M. Cytosolic phospholipase A2 from human monocytic cells: characterization of substrate specificity and Ca2+-dependent membrane association (1993), Biochem. J., 293, 255-261.
[Hoffmann 1992] Hoffmann, G.E.; Schneider, E.; Brand, K.; Kozumplik, V.; Fateh-Moghadam, S. Characterization of a phospholipase A2 in human serum (1992), Eur. J. Clin. Chem. Clin. Biochem., 30, 111-117.
[Franken 1992] Franken, P.A.; van den Berg, L.; Huang, J.; Gunyuzlu, P.; Lugtigheid, R.B.; Verheij, H.M.; de Haas, G.H. Purification and characterization of a mutant human platelet phospholipase A2 expressed in Escherichia coli (1992), Eur. J. Biochem., 203, 89-98.
[Takayama 1991] Takayama, K.; Kudo, I.; Kim, D.K.; Nagata, K.; Nozawa, Y.; Inoue, K. Purification and characterization of human platelet phospholipase A2 which preferentially hydrolyzes an arachidonoyl residue (1991), FEBS Lett., 282, 326-330.
[Donne-Op den Kelder 1983] Donne-Op den Kelder, G.M.; de Haas, G.H.; Egmond, M.R. Localization of the second calcium ion binding site in porcine and equine phospholipase A2 (1983), Biochemistry, 22, 2470-2478.
[Sahu 1977] Sahu, S.; Lynn, W.S. Characterization of phospholipase A from pulmonary secretions of patients with alveolar proteinosis (1977), Biochim. Biophys. Acta, 489, 307-317.
[Perisic 1998] Perisic, O.; Fong, S.; Lynch, D.E.; Bycroft, M.; Williams, R.L. Crystal structure of a calcium-phospholipid binding domain from cytosolic phospholipase A2 (1998), J. Biol. Chem., 273, 1596-1604.
[Edwards 2002] Edwards, S.H.; Thompson, D.; Baker, S.F.; Wood, S.P.; Wilton, D.C. The crystal structure of the H48Q active site mutant of human group IIA secreted phospholipase A2 at 1.5 A resolution provides an insight into the catalytic mechanism (2002), Biochemistry, 41, 15468-15476.
[Winstead 2000] Winstead, M.V.; Balsinde, J.; Dennis, E.A. Calcium-independent phospholipase A2: structure and function (2000), Biochim. Biophys. Acta, 1488, 28-39.
[Shin 2002] Shin, H.S.; Chin, M.R.; Kim, J.S.; Chung, J.H.; Ryu, C.K.; Jung, S.Y.; Kim, D.K. Purification and characterization of a cytosolic, 42-kDa and Ca2+-dependent phospholipase A2 from bovine red blood cells: its involvement in Ca2+-dependent release of arachidonic acid from mammalian red blood cells (2002), J. Biol. Chem., 277, 21086-21094.
[Stewart 2002] Stewart, A.; Ghosh, M.; Spencer, D.M.; Leslie, C.C. Enzymatic properties of human cytosolic phospholipase A2g (2002), J. Biol. Chem., 277, 29526-29536.
[Farooqui 2000] Farooqui, A.A.; Ong, W.Y.; Horrocks, L.A.; Farooqui, T. Brain cytosolic phospholipase A2: localization, role, and involvement in neurological diseases (2000), Neuroscientist, 6, 169-180.
[Rose 2006] Rose, T.M.; Prestwich, G.D. Fluorogenic phospholipids as head group-selective reporters of phospholipase A activity (2006), ACS Chem. Biol., 1, 83-92.
[Qin 2004] Qin, S.; Pande, A.H.; Nemec, K.N.; Tatulian, S.A. The N-terminal alpha-helix of pancreatic phospholipase A2 determines productive-mode orientation of the enzyme at the membrane surface (2004), J. Mol. Biol., 344, 71-89.
[Pande 2006] Pande, A.H.; Qin, S.; Nemec, K.N.; He, X.; Tatulian, S.A. Isoform-specific membrane insertion of secretory phospholipase A2 and functional implications (2006), Biochemistry, 45, 12436-12447.
[Nemec 2006] Nemec, K.N.; Pande, A.H.; Qin, S.; Bieber Urbauer, R.J.; Tan, S.; Moe, D.; Tatulian, S.A. Structural and functional effects of tryptophans inserted into the membrane-binding and substrate-binding sites of human group IIA phospholipase A2 (2006), Biochemistry, 45, 12448-12460.
[Gora 2006] Gora, S.; Lambeau, G.; Bollinger, J.G.; Gelb, M.; Ninio, E.; Karabina, S. The proinflammatory mediator Platelet Activating Factor is an effective substrate for human group X secreted phospholipase A2 (2006), Biochim. Biophys. Acta, 1761, 1093-1099.
[Hess 2007] Hess, M.; Schulze Elfringhoff, A.; Lehr, M. 1-(5-Carboxy- and 5-carbamoylindol-1-yl)propan-2-ones as inhibitors of human cytosolic phospholipase A2alpha: bioisosteric replacement of the carboxylic acid and carboxamide moiety (2007), Bioorg. Med. Chem., 15, 2883-2891.
[Moon 2007] Moon, T.C.; Quan, Z.; Kim, J.; Kim, H.P.; Kudo, I.; Murakami, M.; Park, H.; Chang, H.W. Inhibitory effect of synthetic C-C biflavones on various phospholipase A2s activity (2007), Bioorg. Med. Chem., 15, 7138-7143.
[Davis 2007] Davis, B.; Koster, G.; Douet, L.J.; Scigelova, M.; Woffendin, G.; Ward, J.M.; Smith, A.; Humphres, J.; Burnand, K.G.; Macphee, C.H.; Postle, A.D. Electrospray ionization mass spectrometry identifies substrates and products of lipoprotein-associated phospholipase A2 in oxidized human low density lipoprotein (2007), J. Biol. Chem., 283, 6428-6437.
[Touaibia 2007] Touaibia, M.; Djimde, A.; Cao, F.; Boilard, E.; Bezzine, S.; Lambeau, G.; Redeuilh, C.; Lamouri, A.; Massicot, F.; Chau, F.; Dong, C.Z.; Heymans, F. Inhibition of secreted phospholipase A2. 4-glycerol derivatives of 4,5-dihydro-3-(4-tetradecyloxybenzyl)-1,2,4-4H-oxadiazol-5-one with broad activities (2007), J. Med. Chem., 50, 1618-1626.
[Kim 2007] Kim, J.O.; Chakrabarti, B.K.; Guha-Niyogi, A.; Louder, M.K.; Mascola, J.R.; Ganesh, L.; Nabel, G.J. Lysis of human immunodeficiency virus type 1 by a specific secreted human phospholipase A2 (2007), J. Virol., 81, 1444-1450.
[Zhang 2006] Zhang, F.; Wang, Y. Cloning, expression, and purification of lipoprotein-associated phospholipase A2 in Pichia pastoris (2006), Mol. Biotechnol., 33, 29-36.
[Ho 2009] Ho, T.C.; Chen, S.L.; Yang, Y.C.; Lo, T.H.; Hsieh, J.W.; Cheng, H.C.; Tsao, Y.P. Cytosolic phospholipase A2-alpha is an early apoptotic activator in PEDF-induced endothelial cell apoptosis (2009), Am. J. Physiol. Cell Physiol., 296, C273-C284.
[Wu 2009] Wu, Y.; Feinstein, S.I.; Manevich, Y.; Chowdhury, I.; Pak, J.H.; Kazi, A.; Dodia, C.; Speicher, D.W.; Fisher, A.B. Mitrogen-activated protein kinase-mediated phosphorylation of peroxiredoxin 6 regulates its phospholipase A2 activity (2009), Biochem. J., 419, 669-679.
[Antonopoulou 2008] Antonopoulou, G.; Barbayianni, E.; Magrioti, V.; Cotton, N.; Stephens, D.; Constantinou-Kokotou, V.; Dennis, E.A.; Kokotos, G. Structure-activity relationships of natural and non-natural amino acid-based amide and 2-oxoamide inhibitors of human phospholipase A2 enzymes (2008), Bioorg. Med. Chem., 16, 10257-10269.
[Fritsche 2008] Fritsche, A.; Elfringhoff, A.S.; Fabian, J.; Lehr, M. 1-(2-Carboxyindol-5-yloxy)propan-2-ones as inhibitors of human cytosolic phospholipase A2alpha: synthesis, biological activity, metabolic stability, and solubility (2008), Bioorg. Med. Chem., 16, 3489-3500.
[Simonsen 2008] Simonsen, A.C. Activation of phospholipase A2 by ternary model membranes (2008), Biophys. J., 94, 3966-3975.
[Kim 2008] Kim, C.; Kim, J.Y.; Kim, J.H. Cytosolic phospholipase A2, lipoxygenase metabolites, and reactive oxygen species (2008), BMB Rep., 41, 555-559.
[Burke 2009a] Burke, J.E.; Dennis, E.A. Phospholipase A2 biochemistry (2009), Cardiovasc. Drugs Ther., 23, 49-59.
[Monti 2009] Monti, M.C.; Casapullo, A.; Cavasotto, C.N.; Tosco, A.; Dal Piaz, F.; Ziemys, A.; Margarucci, L.; Riccio, R. The binding mode of petrosaspongiolide M to the human group IIA phospholipase A2: exploring the role of covalent and noncovalent interactions in the inhibition process (2009), Chemistry, 15, 1155-1163.
[De Luca 2009] De Luca, D.; Minucci, A.; Zecca, E.; Piastra, M.; Pietrini, D.; Carnielli, V.P.; Zuppi, C.; Tridente, A.; Conti, G.; Capoluongo, E.D. Bile acids cause secretory phospholipase A2 activity enhancement, revertible by exogenous surfactant administration (2009), Intensive Care Med., 35, 321-326.
[Burke 2008] Burke, J.E.; Hsu, Y.H.; Deems, R.A.; Li, S.; Woods, V.L.; Dennis, E.A. A phospholipid substrate molecule residing in the membrane surface mediates opening of the lid region in group IVA cytosolic phospholipase A2 (2008), J. Biol. Chem., 283, 31227-31236.
[Tian 2008] Tian, W.; Wijewickrama, G.T.; Kim, J.H.; Das, S.; Tun, M.P.; Gokhale, N.; Jung, J.W.; Kim, K.P.; Cho, W. Mechanism of regulation of group IVA phospholipase A2 activity by Ser727 phosphorylation (2008), J. Biol. Chem., 283, 3960-3971.
[Tucker 2009] Tucker, D.E.; Ghosh, M.; Ghomashchi, F.; Loper, R.; Suram, S.; St John, B.; Girotti, M.; Bollinger, J.G.; Gelb, M.H.; Leslie, C.C. Role of phosphorylation and basic residues in the catalytic domain of cytosolic phospholipase A2alpha in regulating interfacial kinetics and binding and cellular function (2009), J. Biol. Chem., 284, 9596-9611.
[Hess 2008] Hess, M.; Schulze Elfringhoff, A.; Lehr, M. Design and synthesis of 3-pyrrol-3-yl-3H-isobenzofuran-1-ones as inhibitors of human cytosolic phospholipase A2alpha (2008), J. Enzyme Inhib. Med. Chem., 23, 946-957.
[Oslund 2008] Oslund, R.C.; Cermak, N.; Gelb, M.H. Highly specific and broadly potent inhibitors of mammalian secreted phospholipases A2 (2008), J. Med. Chem., 51, 4708-4714.
[Baskakis 2008] Baskakis, C.; Magrioti, V.; Cotton, N.; Stephens, D.; Constantinou-Kokotou, V.; Dennis, E.A.; Kokotos, G. Synthesis of polyfluoro ketones for selective inhibition of human phospholipase A2 enzymes (2008), J. Med. Chem., 51, 8027-8037.
[Souza 2008] Souza, A.D.; Rodrigues-Filho, E.; Souza, A.Q.; Pereira, J.O.; Calgarotto, A.K.; Maso, V.; Marangoni, S.; Da Silva, S.L. Koninginins, phospholipase A2 inhibitors from endophytic fungus Trichoderma koningii (2008), Toxicon, 51, 240-250.
[Methot 2008] Methot, M.; Demers, E.; Bussieres, S.; Desbat, B.; Breton, R.; Salesse, C. Phospholipid monolayer hydrolysis by cytosolic phospholipase A2 gamma and lecithin retinol acyl transferase (2008), Colloids Surf. A Physicochem. Eng. Asp., 321, 147-150.
[Judson 2009] Judson, B.L.; Brown, W.J. Assembly of an intact Golgi complex requires phospholipase A2 (PLA2) activity, membrane tubules, and dynein-mediated microtubule transport (2009), Biochem. Biophys. Res. Commun., 389, 473-477.
[Giannattasio 2009] Giannattasio, G.; Lai, Y.; Granata, F.; Mounier, C.M.; Nallan, L.; Oslund, R.; Leslie, C.C.; Marone, G.; Lambeau, G.; Gelb, M.H.; Triggiani, M. Expression of phospholipases A2 in primary human lung macrophages: role of cytosolic phospholipase A2-alpha in arachidonic acid release and platelet activating factor synthesis (2009), Biochim. Biophys. Acta, 1791, 92-102.
[Bovens 2009] Bovens, S.; Kaptur, M.; Elfringhoff, A.S.; Lehr, M. 1-(5-Carboxyindol-1-yl)propan-2-ones as inhibitors of human cytosolic phospholipase A2alpha: synthesis and properties of bioisosteric benzimidazole, benzotriazole and indazole analogues (2009), Bioorg. Med. Chem. Lett., 19, 2107-2111.
[Boukli 2008] Boukli, L.; Touaibia, M.; Meddad-Belhabich, N.; Djimde, A.; Park, C.; Kim, J.; Yoon, J.; Lamouri, A.; Heymans, F. Design of new potent and selective secretory phospholipase A2 inhibitors. Part 5: Synthesis and biological activity of 1-alkyl-4-[4,5-dihydro-1,2,4-[4H]-oxadiazol-5-one-3-ylmethylbenz-4'-yl(oyl)] piperazines (2008), Bioorg. Med. Chem., 16, 1242-1253.
[Barbayianni 2009] Barbayianni, E.; Stephens, D.; Grkovich, A.; Magrioti, V.; Hsu, Y.H.; Dolatzas, P.; Kalogiannidis, D.; Dennis, E.A.; Kokotos, G. 2-Oxoamide inhibitors of phospholipase A2 activity and cellular arachidonate release based on dipeptides and pseudodipeptides (2009), Bioorg. Med. Chem., 17, 4833-4843.
[Wang 2010] Wang, W.Y.; Li, J.; Yang, D.; Xu, W.; Zha, R.P.; Wang, Y.P. OxLDL stimulates lipoprotein-associated phospholipase A2 expression in THP-1 monocytes via PI3K and p38 MAPK pathways (2010), Cardiovasc. Res., 85, 845-852.
[Chalbot 2009] Chalbot, S.; Zetterberg, H.; Blennow, K.; Fladby, T.; Grundke-Iqbal, I.; Iqbal, K. Cerebrospinal fluid secretory Ca2+-dependent phospholipase A2 activity is increased in Alzheimer disease (2009), Clin. Chem., 55, 2171-2179.
[Garcia-Garcia 2009] Garcia-Garcia, H.M.; Serruys, P.W. Phospholipase A2 inhibitors (2009), Curr. Opin. Lipidol., 20, 327-332.
[Dharmappa 2010] Dharmappa, K.K.; Mohamed, R.; Shivaprasad, H.V.; Vishwanath, B.S. Genistein, a potent inhibitor of secretory phospholipase A2: a new insight in down regulation of inflammation (2010), Inflammopharmacology, 18, 25-31.
[Gubern 2008] Gubern, A.; Casas, J.; Barcelo-Torns, M.; Barneda, D.; de la Rosa, X.; Masgrau, R.; Picatoste, F.; Balsinde, J.; Balboa, M.A.; Claro, E. Group IVA phospholipase A2 is necessary for the biogenesis of lipid droplets (2008), J. Biol. Chem., 283, 27369-27382.
[Lee 2010] Lee, C.W.; Lee, I.T.; Lin, C.C.; Lee, H.C.; Lin, W.N.; Yang, C.M. Activation and induction of cytosolic phospholipase A2 by IL-1beta in human tracheal smooth muscle cells: role of MAPKs/p300 and NF-kappaB (2010), J. Cell. Biochem., 109, 1045-1056.
[Mouchlis 2010] Mouchlis, V.D.; Mavromoustakos, T.M.; Kokotos, G. Design of new secreted phospholipase A2 inhibitors based on docking calculations by modifying the pharmacophore segments of the FPL67047XX inhibitor (2010), J. Comput. Aided Mol. Des., 24, 107-115.
[Casas 2009] Casas, J.; Meana, C.; Esquinas, E.; Valdearcos, M.; Pindado, J.; Balsinde, J.; Balboa, M.A. Requirement of JNK-mediated phosphorylation for translocation of group IVA phospholipase A2 to phagosomes in human macrophages (2009), J. Immunol., 183, 2767-2774.
[Ayilavarapu 2010] Ayilavarapu, S.; Kantarci, A.; Fredman, G.; Turkoglu, O.; Omori, K.; Liu, H.; Iwata, T.; Yagi, M.; Hasturk, H.; Van Dyke, T.E. Diabetes-induced oxidative stress is mediated by Ca2+-independent phospholipase A2 in neutrophils (2010), J. Immunol., 184, 1507-1515.
[Meliton 2010] Meliton, A.Y.; Munoz, N.M.; Meliton, L.N.; Binder, D.C.; Osan, C.M.; Zhu, X.; Dudek, S.M.; Leff, A.R. Cytosolic group IVa phospholipase A2 mediates IL-8/CXCL8-induced transmigration of human polymorphonuclear leukocytes in vitro (2010), J. Inflamm., 7, 14.
[Burke 2009c] Burke, J.; Dennis, E. Phospholipase A2 structure/function, mechanism, and signaling (2009), J. Lipid Res., 50 Suppl, S237-S242.
[Dreiseitel 2009] Dreiseitel, A.; Korte, G.; Schreier, P.; Oehme, A.; Locher, S.; Hajak, G.; Sand, P.G. sPhospholipase A(2) is inhibited by anthocyanidins (2009), J. Neural Transm., 116, 1071-1077.
[Korotaeva 2010] Korotaeva, A.A.; Samoilova, E.V.; Piksina, G.F.; Prokazova, N.V. Oxidized phosphatidylcholine stimulates activity of secretory phospholipase A2 group IIA and abolishes sphingomyelin-induced inhibition of the enzyme (2010), Prostaglandins Other Lipid Mediat., 91, 38-41.
[Fonseca 2009] Fonseca, R.G.; Ferreira, T.L.; Ward, R.J. Refolding and purification of the human secreted group IID phospholipase A2 expressed as inclusion bodies in Escherichia coli (2009), Protein Expr. Purif., 67, 82-87.
[Nevalainen 2010] Nevalainen, T.J. 1-Cysteine peroxiredoxin: A dual-function enzyme with peroxidase and acidic Ca2+-independent phospholipase A2 activities (2010), Biochimie, 92, 638-644.
[Ghomashchi 2010] Ghomashchi, F.; Naika, G.S.; Bollinger, J.G.; Aloulou, A.; Lehr, M.; Leslie, C.C.; Gelb, M.H. Interfacial kinetic and binding properties of mammalian group IVB phospholipase A2 (cPLA2beta) and comparison with the other cPLA2 isoforms (2010), J. Biol. Chem., 285, 36100-36111.
[Madsen 2011] Madsen, J.J.; Linderoth, L.; Subramanian, A.K.; Andresen, T.L.; Peters, G.H. Secretory phospholipase A2 activity toward diverse substrates (2011), J. Phys. Chem. B, 115, 6853-6861.
[Schmidt 2010] Schmidt, J.A.; Kalkofen, D.N.; Donovan, K.W.; Brown, W.J. A role for phospholipase A2 activity in membrane tubule formation and TGN trafficking (2010), Traffic, 11, 1530-1536.
[Qiu 2013] Qiu, S.; Lai, L. Tailoring the pH dependence of human non-pancreatic secretory phospholipase A2 by engineering surface charges (2013), Appl. Biochem. Biotechnol., 171, 1454-1464.
[Aragao 2012] Aragao, E.A.; Vieira, D.S.; Chioato, L.; Ferreira, T.L.; Lourenzoni, M.R.; Silva, S.R.; Ward, R.J. Characterization of suramin binding sites on the human group IIA secreted phospholipase A2 by site-directed mutagenesis and molecular dynamics simulation (2012), Arch. Biochem. Biophys., 519, 17-22.
[Fonseca-Maldonado 2012] Fonseca-Maldonado, R.; Ferreira, T.L.; Ward, R.J. The bactericidal effect of human secreted group IID phospholipase A2 results from both hydrolytic and non-hydrolytic activities (2012), Biochimie, 94, 1437-1440.
[Hiraoka 2013] Hiraoka, M.; Okamoto, K.; Ohguro, H.; Abe, A. Role of N-glycosylation of human lysosomal phospholipase A2 for the formation of catalytically active enzyme (2013), J. Lipid Res., 54, 3098-3105.
[Xu 2012] Xu, S.; Pei, R.; Guo, M.; Han, Q.; Lai, J.; Wang, Y.; Wu, C.; Zhou, Y.; Lu, M.; Chen, X. Cytosolic phospholipase A2 gamma is involved in hepatitis C virus replication and assembly (2012), J. Virol., 86, 13025-13037.
[Duvernay 2015] Duvernay, M.T.; Matafonov, A.; Lindsley, C.W.; Hamm, H.E. Platelet lipidomic profiling novel insight into cytosolic phospholipase A2alpha activity and its role in human platelet activation (2015), Biochemistry, 54, 5578-5588 .
[Batchu 2016] Batchu, K.C.; Haenninen, S.; Jha, S.K.; Jeltsch, M.; Somerharju, P. Factors regulating the substrate specificity of cytosolic phospholipase A2-alpha in vitro (2016), Biochim. Biophys. Acta, 1861, 1597-1604 .
[Arnsmann 2017] Arnsmann, M.; Hanekamp, W.; Elfringhoff, A.S.; Lehr, M. Structure-activity relationship studies on 1-(2-oxopropyl)indole-5-carboxylic acids acting as inhibitors of cytosolic phospholipase A2. Effect of substituents at the indole 3-position on activity, solubility, and metabolic stability (2017), Eur. J. Med. Chem., 125, 1107-1114 .
[Fisher 2018] Fisher, A.B. The phospholipase A2 activity of peroxiredoxin 6 (2018), J. Lipid Res., 59, 1132-1147 .
[Wang 2016] Wang, H.; Klein, M.G.; Snell, G.; Lane, W.; Zou, H.; Levin, I.; Li, K.; Sang, B.C. Structure of human GIVD cytosolic phospholipase A2 reveals insights into substrate recognition (2016), J. Mol. Biol., 428, 2769-2779 .
[Movahedi Naini 2015] Movahedi Naini, S.; Sheridan, A.M.; Force, T.; Shah, J.V.; Bonventre, J.V. Group IVA cytosolic phospholipase A2 regulates the G2-to-M transition by modulating the activity of tumor suppressor SIRT2 (2015), Mol. Cell. Biol., 35, 3768-3784 .
[Mouchlis 2015] Mouchlis, V.D.; Bucher, D.; McCammon, J.A.; Dennis, E.A. Membranes serve as allosteric activators of phospholipase A2, enabling it to extract, bind, and hydrolyze phospholipid substrates (2015), Proc. Natl. Acad. Sci. USA, 112, E516-E525 .
[Althaus 2016] Althaus, J.; Hake, T.; Hanekamp, W.; Lehr, M. 1-(5-Carboxyindazol-1-yl)propan-2-ones as dual inhibitors of cytosolic phospholipase A2? and fatty acid amide hydrolase bioisosteric replacement of the carboxylic acid moiety (2016), J. Enzyme Inhib. Med. Chem., 31, 131-140 .